3-oxoacyl-[acyl-carrier-protein] synthase I  (3-oxoacyl-[acyl-carrier-protein] synthase 1, fabB, UniProt Q02K94)

Organism: Pseudomonas aeruginosa UCBPP-PA14
EC: 2.3.1.41

Function
Catalyzes the condensation reaction of fatty acid synthesis by the addition to an acyl acceptor of two carbons from malonyl-ACP. Specific for elongation from C-10 to unsaturated C-16 and C-18 fatty acids.

Reactions catalysed
a malonyl-[acp] + a malonyl-[acp] methyl ester + Hydrogen Ion => Carbon dioxide + a holo-[acyl-carrier protein] + 3-Ketoglutaryl-[acp] methyl ester